A biochemical reaction

## Equation
Nicotinate D-ribonucleotide + ADP <=> Nicotinate D-ribonucleoside + ATP

## Compounds
  ATP (C00002, C10H16N5O13P3)
  ADP (C00008, C10H15N5O10P2)
  Nicotinate D-ribonucleotide (C01185, C11H15NO9P)
  Nicotinate D-ribonucleoside (C05841, C11H14NO6)

## Substrate-product pairs
  ATP / ADP (RC00002)
  Nicotinate D-ribonucleotide / Nicotinate D-ribonucleoside (RC00017)

## Pathways
  Nicotinate and nicotinamide metabolism (map00760)
  Metabolic pathways (map01100)

This reaction is ATP:beta-D-ribosylnicotinate 5-phosphotransferase.
KEGG reaction R03347

## Enzymes
  nicotinate riboside kinase (EC 2.7.1.173)

## Orthologs
  nicotinamide/nicotinate riboside kinase (NRK1_2, K10524): human NMRK2, NMRK1; budding yeast NRK1

## Cross-references
  RHEA: 25571
